TOP3B-c complex
Homo sapiens, CORUM

Cell line: HeLa cells
Purification: coimmunoprecipitation; pull down
Reference: PMID 29471495

Subunits (2):
- TDRD3 (tudor domain containing 3): Tudor domain-containing protein 3
- TOP3B (DNA topoisomerase III beta): DNA topoisomerase 3-beta-1
